Immune infiltration in pancreatic cancer
Organism: Homo sapiens. WikiPathways WP5285.
Classified as: pancreatic cancer; T-helper 1 cell; myeloid suppressor cell; disease pathway; pancreatic stellate cell; T-helper 17 cell; pancreatic cancer pathway; regulatory T cell; fibroblast; T-helper 2 cell; macrophage; immune response pathway; neutrophil

Immune cell infiltration in pancreatic cancer. Various factors are secreted in the tumor microenvironment (TME) of pancreatic ductal adenocarcinoma (PDAC) that can either stimulate or inhibit PDAC development. Alteration of PDAC development by immune cells can be direct and/or indirect.

Used cell name abbreviations: MDSC = myeloid-derived suppressor cell, Treg = regulatory T cell, CAF = cancer associated fibroblast, PSC = pancreatic stellate cell, Th = CD4+ T helper cell.

Interactions (the order is not curated; it follows the arrows of the diagram):
1. cell -> (IL1B, IL4, IL13, IFNG, CSF2)
2. cell -> IL23A:IL12B complex
3. cell -> IL12B:IL12A complex
4. cell -> (TNF, NO)
5. (IL1B, IL4, IL13, IFNG, CSF2) stimulates cell (PMID 27191744)
6. cell -> (VEGFD, TGFB3, TGFB2, VEGFB, VEGFC, TGFB1, CSF2, VEGFA)
7. cell -> CCL5
8. (VEGFD, TGFB3, TGFB2, VEGFB, VEGFC, TGFB1, CSF2, VEGFA) stimulates cell
9. (VEGFD, TGFB3, TGFB2, VEGFB, VEGFC, TGFB1, CSF2, VEGFA) -| cell
10. cell -> CCL20
11. cell -> (NO, CO, IL10)
12. CCL20 stimulates cell
13. cell -> CCL2 (PMID 32061257)
14. cell -> (REG4, CXCL5)
15. cell -> CXCL5
16. cell -> (LGALS3, LGALS1, LGALS9, IL10, TGFB1, TGFB2, TGFB3, VEGFA, VEGFB, VEGFC, VEGFD)
17. cell -> CCL28
18. CCL5 stimulates cell
19. cell -> (TGFB3, TGFB2, TGFB1, VEGFA, VEGFB, VEGFC, VEGFD)
20. cell -> (IL10, IL6, LGALS1)
21. (TGFB3, TGFB2, TGFB1, VEGFA, VEGFB, VEGFC, VEGFD) stimulates cell (PMID 32061257)
22. (TGFB3, TGFB2, TGFB1, VEGFA, VEGFB, VEGFC, VEGFD) -| cell
23. cell -> (IL2, IFNG, TNF)
24. (IL2, IFNG, TNF) -| cell
25. (IL10, IL6, LGALS1) -| cell
26. (REG4, CXCL5) stimulates cell
27. CXCL5 stimulates cell
28. cell -> (MMP9, CXCL8)
29. (MMP9, CXCL8) stimulates cell
30. (LGALS3, LGALS1, LGALS9, IL10, TGFB1, TGFB2, TGFB3, VEGFA, VEGFB, VEGFC, VEGFD) -| cell (PMID 24315741)
31. CCL28 stimulates cell
32. cell -> CXCL12
33. CXCL12 -| cell
34. (NO, CO, IL10) -| cell
35. IL23A:IL12B complex -| cell
36. IL12B:IL12A complex -| cell
37. (TNF, NO) -| cell
38. (CCL2, CSF2) stimulates cell
39. cell -> IFNG
40. IFNG stimulates cell
41. cell -> (IL17F, IL17D, IL25, IL17C, IL17B, IL17A)
42. (IL17F, IL17D, IL25, IL17C, IL17B, IL17A) stimulates cell
43. cell -> (CXCL1, CXCL8, IL13, IL4, IL6, IL10, TGFB3, TGFB2, TGFB1, VEGFC, VEGFD, VEGFB, VEGFA)
44. (CXCL1, CXCL8, IL13, IL4, IL6, IL10, TGFB3, TGFB2, TGFB1, VEGFC, VEGFD, VEGFB, VEGFA) stimulates cell
45. cell -> (IL5, IL13, IL4)
46. (IL5, IL13, IL4) stimulates cell (this step stimulates cell)
47. (IL5, IL13, IL4) stimulates cell

Genes and proteins (39): CXCL5, CCL28, CCL2, IL17F, VEGFD, TGFB3, CCL5, IL17D, CXCL12, IL25, LGALS3, IL17C, IL23A, TGFB2, IL1B, IL10, CSF2, REG4, IL17B, VEGFB, CCL20, LGALS1, LGALS9, VEGFC, MMP9, IL12B, IL12A, IL17A, TNF, CXCL1, IL5, IL6, IL2, IL13, CXCL8, TGFB1, VEGFA, IL4, IFNG

Metabolites: NO, CO

Diagram labels: M2 macrophage; MDSC; M1 macrophage; Treg; PDAC; Neutrophil; Th1; Th17; CAF; CD8+ T cell; PSC; Th2
Literature for components:
- CXCL5: PMID 32201508
- CCL28: PMID 28092365
- CCL5: PMID 32061257
- CXCL12: PMID 30060755
- IL10: PMID 30060755
- REG4: PMID 26531138
- CCL20: PMID 27797715
- MMP9: PMID 31799175
- IFNG: PMID 35046623
- LGALS1: PMID 30060755
References:
- Ma X et al. (2016) The pancreatic cancer secreted REG4 promotes macrophage polarization to M2 through EGFR/AKT/CREB pathway. Oncol Rep. PMID 26531138
- Cui R et al. (2016) Targeting tumor-associated macrophages to combat pancreatic cancer. Oncotarget. PMID 27191744
- Sideras K et al. (2014) Role of the immune system in pancreatic cancer progression and immune modulating treatment strategies. Cancer Treat Rev. PMID 24315741
- Ren B et al. (2018) Tumor microenvironment participates in metastasis of pancreatic cancer. Mol Cancer. PMID 30060755
- Roy I et al. (2017) Cancer cell chemokines direct chemotaxis of activated stellate cells in pancreatic ductal adenocarcinoma. Lab Invest. PMID 28092365
- Fan JQ et al. (2020) Current advances and outlooks in immunotherapy for pancreatic ductal adenocarcinoma. Mol Cancer. PMID 32061257
- Masucci MT et al. (2019) Tumor Associated Neutrophils. Their Role in Tumorigenesis, Metastasis, Prognosis and Therapy. Front Oncol. PMID 31799175
- Liu B et al. (2016) Tumor-associated macrophage-derived CCL20 enhances the growth and metastasis of pancreatic cancer. Acta Biochim Biophys Sin (Shanghai). PMID 27797715
- Zhang R et al. (2020) CXCL5 overexpression predicts a poor prognosis in pancreatic ductal adenocarcinoma and is correlated with immune cell infiltration. J Cancer. PMID 32201508
- Liu X et al. (2019) The reciprocal regulation between host tissue and immunecells in pancreatic ductal adenocarcinoma: new insights and therapeutic implications. Mol Cancer. PMID 31831007
- Goulart MR et al. (2021) T cells in pancreatic cancer stroma. World J Gastroenterol. PMID 35046623